Relations of Homo sapiens RECQL in Comparative Toxicogenomics Database, through Pathway Commons
This database curates links between chemicals and genes. Its gene-to-gene pairs are inferred by rule, often only because both genes are linked to the same chemical, so the cited papers may not show a direct effect.

RECQL has its state changed by AQP7 [PMID 11972053, 32406909]; AQP9 [PMID 11972053, 19341753, 32406909]; AS3MT [PMID 28537708, 32406909]; CTSL [PMID 23968587, 32406909]; GSTO1 [PMID 16930657, 32406909]; OGA; PNP [PMID 12928150, 19248796, 32406909]; SLCO1B1 [PMID 16479312, 32406909].
RECQL is affected by 17beta-estradiol [PMID 22574217]; 2,2',4,4'-Tetrabromodiphenyl ether [PMID 31675489]; 2,3-dimethoxynaphthalene-1,4-dione [PMID 19031421]; 3,3',5,5'-tetrabromobisphenol A [PMID 31675489]; Arsenic [PMID 25304211]; Bisphenol B [PMID 34186270]; FR900359 [PMID 37730182]; N(alpha)-methyl-L-tryptophan [PMID 31054353]; Resveratrol [PMID 23557933]; Selenium [PMID 19244175]; Vitamin E [PMID 19244175]; acrylamide [PMID 28959563, 32763439]; aflatoxin B1 [PMID 20106945, 27153756]; aldehyde [PMID 25014914]; arsenite(3-) [PMID 32406909]; benzene [PMID 16188086]; benzo[a]pyrene diol epoxide I [PMID 20018196]; bisphenol A [PMID 34186270, 36232920, 37567409]; bisphenol F [PMID 34186270]; butanal [PMID 26079696]; cadmium atom [PMID 35301059]; copper(II) sulfate [PMID 19549813]; cyclosporin A [PMID 25562108]; dibenz[a,h]anthracene [PMID 16269432]; dicrotophos [PMID 28302478].
RECQL is affected by enzyme inhibitor [PMID 23301498]; ethanol [PMID 29432896]; ivermectin [PMID 32959892]; kojic acid [PMID 16595896]; levonorgestrel [PMID 19074003]; methyl methanesulfonate [PMID 23649840]; methylmercury chloride [PMID 28001369]; nickel atom [PMID 23195993]; pentanal [PMID 26079696]; perfluorooctane-1-sulfonic acid [PMID 27153767]; piroxicam [PMID 21858171]; propanal [PMID 26079696]; quercetin [PMID 21632981]; ribonucleotide; rotenone [PMID 33512557]; sunitinib [PMID 31533062]; tert-butyl hydroperoxide [PMID 15336504]; testosterone undecanoate [PMID 19074003]; valproic acid [PMID 29154799].
RECQL is in a complex with G3BP1.